Regulated entity: iron(2+)
Type: small molecule
Organism: Homo sapiens
Identifier: CHEBI:29033

Curated causal relations that act on it:
- iron(3+) (small molecule) up-regulates the quantity of iron(2+) (small molecule) as its precursor.
  Evidence (PMID 39534872; Homo sapiens): Fe3+ is taken up by TFRC and exported by SLC40A1. Inside the cell, Fe3+ is reduced to Fe2+, with excess iron stored in ferritin (composed of FTH1 and FTL) or sequestered by MT1G.